Tetrahydrofolate biosynthesis in Mycobacterium tuberculosis (strain ATCC 25618 / H37Rv)

Class: Cofactor biosynthesis

Sub-pathway: 2-amino-4-hydroxy-6-hydroxymethyl-7,8-dihydropteridine diphosphate from 7,8-dihydroneopterin triphosphate
Step 3 of 4: Dihydroneopterin aldolase, gene folB (Rv3607c), UniProt P9WNC5, EC 4.1.2.25, 5.1.99.8, 1.13.11.81
  7,8-dihydroneopterin = 6-hydroxymethyl-7,8-dihydropterin + glycolaldehyde [RHEA:10540] PMID:15876368, PMID:23150985, PMID:24855650
  7,8-dihydroneopterin = 7,8-dihydromonapterin [RHEA:45328] PMID:23150985
  7,8-dihydroneopterin + O2 = 7,8-dihydroxanthopterin + glycolaldehyde + formate + H(+) [RHEA:45332] PMID:23150985
  Location: Encapsulin nanocompartment
Step 4 of 4: 2-amino-4-hydroxy-6-hydroxymethyldihydropteridine pyrophosphokinase, gene folK (Rv3606c), UniProt P9WNC7, EC 2.7.6.3
  6-hydroxymethyl-7,8-dihydropterin + ATP = (7,8-dihydropterin-6-yl)methyl diphosphate + AMP + H(+) [RHEA:11412]
  Evidence for the pathway: by similarity

Sub-pathway: 4-aminobenzoate from chorismate
Step 2 of 2: Bifunctional aminodeoxychorismate lyase / D-amino acid transaminase, gene Rv0812, UniProt Q79FW0, EC 2.6.1.21, 4.1.3.38
  4-amino-4-deoxychorismate = 4-aminobenzoate + pyruvate + H(+) [RHEA:16201] PMID:33950161
  D-alanine + 2-oxoglutarate = D-glutamate + pyruvate [RHEA:15869] PMID:33950161
  Cofactors: pyridoxal 5'-phosphate
  Function: Bifunctional enzyme that catalyzes two enzymatic reactions in biochemically unrelated pathways: acts as an aminodeoxychorismate (ADC) lyase (ADCL) in folate biosynthesis, converting 4-amino-4-deoxychorismate (ADC) to 4-aminobenzoate (PABA), and as a D-amino acid transaminase (DAAT) in peptidoglycan (PG) biosynthesis (PubMed:33950161). DAAT activity is strictly restricted to D-alanine and D-glutamate (PubMed:33950161). May function as a metabolic toggle that alternates between ADCL and DAAT activity, prioritizing the former over the latter in response to substrate accumulation (PubMed:33950161). Bifunctionality of this enzyme provides a failsafe mechanism for a metabolic coupling between nucleic acid and cell wall biosynthesis that appears to ensure prioritization of PABA production over D-alanine/D-glutamate biosynthesis (PubMed:33950161).
  Evidence for the pathway: curator inference (PMID:33950161)

Sub-pathway: 7,8-dihydrofolate from 2-amino-4-hydroxy-6-hydroxymethyl-7,8-dihydropteridine diphosphate and 4-aminobenzoate
Step 1 of 2: Dihydropteroate synthase, gene folP1 (Rv3608c), UniProt P9WND1, EC 2.5.1.15
  (7,8-dihydropterin-6-yl)methyl diphosphate + 4-aminobenzoate = 7,8-dihydropteroate + diphosphate [RHEA:19949] PMID:10542185, PMID:23118010, PMID:23779105
  4-aminosalicylate + (7,8-dihydropterin-6-yl)methyl diphosphate = 2-hydroxy-7,8-dihydropteroate + diphosphate [RHEA:53732] PMID:23118010
  Cofactors: Mg(2+)
  Regulation: Is potently inhibited by the sulfone dapsone and the two sulfonamides sulfamethoxazole and sulfamethoxypyridazine, with Kis in the range of 12 to 32 nM. Is only poorly inhibited by p-aminosalicylate (PAS) (PubMed:10542185). The inhibition of DHPS by sulfathiazole antagonizes PAS-mediated growth inhibition and therefore confers resistance to PAS (PubMed:23779105).
  Function: Catalyzes the condensation of para-aminobenzoate (pABA) with 6-hydroxymethyl-7,8-dihydropterin diphosphate (DHPt-PP) to form 7,8-dihydropteroate (H2Pte), the immediate precursor of folate derivatives.
  Function: Is involved in the bioactivation of the antituberculous drug para-aminosalicylic acid (PAS). PAS is a close structural analog of pABA and acts as an alternative substrate for DHPS, leading to hydroxy-dihydropteroate (H2PtePAS). Metabolomic studies show that PAS, despite its in vitro activity as a competitive inhibitor of DHPS, does not inhibit growth of M.tuberculosis by inhibiting DHPS. PAS exerts its antimycobacterial activity through its effects on M.tuberculosis folate metabolism downstream of DHPS. PAS poisons folate-dependent pathways not only by serving as a replacement substrate for DHPS but also by the products of that reaction serving as replacement substrates and/or inhibitors of subsequent enzymes.
  Evidence for the pathway: curator inference (PMID:10542185)
Step 2 of 2: Dihydrofolate synthase/folylpolyglutamate synthase, gene folC (Rv2447c), UniProt I6Y0R5, EC 6.3.2.12, 6.3.2.17
  7,8-dihydropteroate + L-glutamate + ATP = 7,8-dihydrofolate + ADP + phosphate + H(+) [RHEA:23584] PMID:23118010, PMID:24366731
  (6S)-5,6,7,8-tetrahydrofolyl-(gamma-L-Glu)(n) + L-glutamate + ATP = (6S)-5,6,7,8-tetrahydrofolyl-(gamma-L-Glu)(n+1) + ADP + phosphate + H(+) [RHEA:10580]
  Cofactors: Mg(2+)
  Evidence for the pathway: curator inference (PMID:23118010)

Sub-pathway: 5,6,7,8-tetrahydrofolate from 7,8-dihydrofolate
Step 1 of 1: Dihydrofolate reductase, gene folA (Rv2763c), UniProt P9WNX1, EC 1.5.1.3
  (6S)-5,6,7,8-tetrahydrofolate + NADP(+) = 7,8-dihydrofolate + NADPH + H(+) [RHEA:15009]
  Regulation: Inhibited by isoniazid metabolites. The prodrug isoniazid is metabolized to isoniazid-NADP adducts that inhibit the enzyme at subnanomolar concentration.
  Function: Key enzyme in folate metabolism. Catalyzes an essential reaction for de novo glycine and purine synthesis, and for DNA precursor synthesis.
